Automatic matches of the figure's words to Homo sapiens gene names (unchecked): SRC, MT-CO1, RHO, VWF, GP1BA, LYN, SAP18, OTP, CIB1, CA1, PLG, VTN, TF

Caption: Platelet targeted therapeutics. The platelet plasma membrane displays multiple receptors that can interact with agonists, antagonists, matrix proteins, collagen, other platelets, endothelial cells, immune cells, and tumor cells. (A) Platelets adhere to the damaged vascular endothelium via GPIb-IX-V complex to von Willebrand factor (vWF) and via GPVI and GPIa/IIa (α2β1) to collagen. (B) Focal adhesion kinase (FAK) helps mediate GPVI binding to collagen among other integrin-mediated interactions. FAK inhibitors could also potentially inhibit GPIIb/IIIa (αIIbβ3) interactions that stimulate calcium and integrin-binding protein 1 (CIB-1) or paxillin that is linked to Rho guanine nucleotide exchange factor (Rho-GEF) signaling. Alternatively, FAK inhibition may also alter actin-related protein 2/3 complex interactions during actin polymerization and shape change. Direct inhibition of GPIIb/IIIa interactions with fibrinogen or fibronectin during platelet aggregation can be disrupted by receptor antagonists. Similarly, direct inhibition of avb3 interactions with vitronectin can also be inhibited. (C) Thrombin Gq-protein-coupled receptors involved in platelet activation are protease-activated receptors (PAR) 1 and 4. PARs are stimulated by tumor cell tissue factor-factor VII-factor X complex. Thrombin stimulation of PAR 1 acts through the Rho-GEF pathway while PAR4 Gq activation occurs through beta arrestin-2. Signal transduction targets include Rho-associated kinase (ROCK) or the cytoskeletal protein myosin II. Tumor cell podoplanin interacts with platelet C-type lectin domain family 2 (CLEC-2) that transduce signals through spleen tyrosine kinase (Syk) and phospholipase C gamma2 (PLCγ2). Tumor cell mucins and other carbohydrate moieties interact with P-selectin are also targets. These P-selectin targets include interactions with lymphocyte L-selectins or endothelial cell E-selectins. (D) The release of alpha granules leads to localized increases in growth factors such as platelet-derived growth factors (PDGFs) and vascular endothelial cell growth factor (VEGF) and tyrosine kinase receptor stimulating molecules such as fc receptor stimulating molecules FcgammaRIIa. (E) The activation of platelets by ADP (adenosine diphosphate) released from dense granules mainly involves P2Y1 or P2Y12 receptors. P2Y1 signals through Gag-protein-coupled receptors that stimulate PLCγ followed by phosphatidylinositol 4,5-bisphosphate (PIP2) and inositol trisphosphate 3 (IP3) that stimulates its receptor embedded in the endoplasmic reticulum (ER), which causes calcium ion release (Ca2+). Alternately, diacylglycerol (DAG) interacts with protein kinase C (PKC). These interactions impinge upon DAG-regulated guanine nucleotide exchange factor I (CalDAG-GEFI)-Ras-related protein 1 (Rap1) releasing Rap1-GTP-interacting adaptor molecule (RIAM) leading to actin changes. (F) Serotonin (5-hydroxytryptamine) is also released from dense granules that act through 5-hydroxytryptamine receptors (5HT2AR) that activate the Gaqpathway and Ca2+ release. (G) An important antiplatelet agent is aspirin that is well known to prevent cancer progression. Aspirin irreversibly acetylates cyclooxygenase 1 (COX-1) eliminating all prostaglandin (PG) synthesis. COX-1 enzymatically adds two oxygens to arachidonic acid to produce PGG2 and then PGH2, which is converted to various PGs by synthase enzymes. Key platelet PGs are the potent pro-aggregatory agent thromboxane (TX)A2 synthesized by TXA2 synthase. (H) Also, PGE2 synthesized by PGE2 synthase. TXA2 and PGE2 cause different platelet responses by stimulating various isoforms of G-protein-coupled TP or EP receptors. TP signals through G12/13 and Rho-GEF followed by Rho-associated kinase (ROCK), LIM domain kinase (LIMK), and cofilin and subsequent interactions with actin. Additional interactions include those with myosin light chain kinase followed by myosin. Similarly, EP3 receptors stimulate the same signal transduction pathways as Gaq-calcium release linked receptors. (I) An important Gas-protein-coupled receptor is the IP for prostacyclin (PGI2) that prevents aggregation by stimulating cyclic adenosine monophosphate (cAMP) production by adenylate cyclase (AC) and is influenced by phosphodiesterase 3 or 5 activity. Another abundant eicosanoid produced from arachidonic acid by platelets is 12(S)-HETE [12(S)-hydroxyeicosatetraenoic acid] via the activity of the platelet-type lipoxygenase (p12-LOX). Recently, 12-(S)HETE is proposed to activate orphan receptor GPR31.
Paper: Platelet Metabolism and Other Targeted Drugs; Potential Impact on Immunotherapy. Preeti Kanikarla-Marie, et al. Front Oncol. 2018;8:107. PMC5919962, Figure 1
Pathway figure: Platelet targeted therapeutics
